Source: MetaCyc pathway diagram

Processes:
1. ATP + H2O + sirohydrochlorin + gln => siroamide + glu + H+ + phosphate + ADP
   catalysed by: DsrN
2. siroamide + Fe2+ => 2 H+ + siroheme amide

This is the pathway siroheme amide biosynthesis

Identifier: PWY-5297
